Causal activity model. Organism: Mus musculus.

1. activity of Vps54 [PMID 22486171]
   occurs in: mitochondrion [PMID 22486171]
   part of: cellular response to progesterone stimulus [PMID 22486171]
2. activity of Vps54 [PMID 22486171]
   occurs in: mitochondrion [PMID 22486171]
   part of: gene expression [PMID 22486171]
3. activity of Vps54 [PMID 22486171]
   occurs in: mitochondrion [PMID 22486171]
   part of: respiratory electron transport chain [PMID 22486171]
4. activity of Vps54 [PMID 22486171]
   occurs in: mitochondrion [PMID 22486171]
   part of: mitochondrion organization [PMID 22486171]

Gene products: Vps54

Model: Vps54 mouse PMID:22486171